Caption: L-Tyrosine biosynthesis via two pathways in plants and microbes. Two pathways for Tyr biosynthesis from prephenate downstream of the shikimate pathway are shown. The PDH/TyrAppathway is present in most microbes, whereas the ADH/TyrAapathway is ubiquitous in plants. Tyr serves as the precursor for protein synthesis and many downstream metabolites in plants and humans.
Paper: Conserved Molecular Mechanism of TyrA Dehydrogenase Substrate Specificity Underlying Alternative Tyrosine Biosynthetic Pathways in Plants and Microbes. Craig A. Schenck, et al. Front Mol Biosci. 2017;4:73. PMC5681985, F1
Pathway figure: L-Tyrosine biosynthesis via two pathways in plants and microbes
